nepetalactol:NAD+ 1-oxidoreductase
KEGG reaction R12484

[Equation]
cis-trans-Nepetalactol + NAD+ <=> Nepetalactone cis-trans-form + NADH + H+

[Compounds]
* NAD+ (C00003, C21H28N7O14P2)
* NADH (C00004, C21H29N7O14P2)
* H+ (C00080, H)
* Nepetalactone cis-trans-form (C09791, C10H14O2)
* cis-trans-Nepetalactol (C09804, C10H16O2)

[Substrate-product pairs]
* Nepetalactone cis-trans-form / cis-trans-Nepetalactol (RC00066)

[Enzymes]
* nepetalactol dehydrogenase (EC 1.1.1.419)
